COIL (Homo sapiens): relations recorded in PhosphoSitePlus

COIL has its phosphorylation controlled by VRK1 [PMID 11102515, 21920476, 23312004, 24719451, 26068304]; VRK2 [PMID 11102515, 21920476, 23312004, 24719451, 26068304].